A lipid-related gene of Caenorhabditis elegans (LIPID MAPS Proteome Database).

GO function: iron ion binding (IEA); iron-sulfur cluster binding (IEA)
GO process: iron-sulfur cluster assembly (IEA); lipid storage (IMP)
GO component: cytoplasm (IEA)
Domains: HIRA-interacting_protein_5; NIF_FeS_clus_asmbl_NifU_C; Nfu/NifU_N

This is lpd-8, Protein LPD-8 (Caenorhabditis elegans).